Ascorbate (AsA) biosynthetic pathways in mammals, plants, and Euglena
L-Ascorbate Biosynthesis Involves Carbon Skeleton Rearrangement in the Nematode Caenorhabditis elegans. Yukinori Yabuta, et al. Metabolites. 2020 Aug;10(8):334. PMC7463950, Figure 1

Ascorbate (AsA) biosynthetic pathways in mammals, plants, and Euglena. Overview of the major ascorbate pathways [,,]. The mammalian and Euglena pathways involve carbon skeleton rearrangement, whereas the plant pathway does not.
